MNXR194047: L-proline betaine,NADPH:oxygen oxidoreductase (formaldehyde-forming)

Reaction: N-methyl-L-proline + formaldehyde + NADP(+) + H2O = L-proline betaine + H(+) + O2 + NADPH
Mass and charge balanced.
Compounds:
- N-methyl-L-proline (MNXM12285; chebi:133743), C6H11NO2, charge 0, SMILES C[NH+]1CCC[C@H]1C(=O)[O-]
- formaldehyde (MNXM1364673; chebi:16842), CH2O, charge 0, SMILES [H]C([H])=O
- NADP(+) (MNXM5; chebi:58349), C21H25N7O17P3, charge -3, SMILES NC(=O)C1=CC=C[N+]([C@@H]2O[C@H](COP(=O)([O-])OP(=O)([O-])OC[C@H]3O[C@@H](N4C=NC5=C4N=CN=C5N)[C@H](OP(=O)([O-])[O-])[C@@H]3O)[C@@H](O)[C@H]2O)=C1
- H2O (WATER; mnx:WATER), H2O, charge 0, SMILES [H]O[H]
- L-proline betaine (MNXM18941; chebi:35280), C7H13NO2, charge 0, SMILES C[N+]1(C)CCC[C@H]1C(=O)[O-]
- H(+) (MNXM1; mnx:PROTON), H, charge 1, SMILES [H+]
- O2 (MNXM735438; chebi:15379), O2, charge 0, SMILES O=O
- NADPH (MNXM738702; chebi:57783), C21H26N7O17P3, charge -4, SMILES NC(=O)C1=CN([C@@H]2O[C@H](COP(=O)([O-])OP(=O)([O-])OC[C@H]3O[C@@H](N4C=NC5=C4N=CN=C5N)[C@H](OP(=O)([O-])[O-])[C@@H]3O)[C@@H](O)[C@H]2O)C=CC1
EC numbers: 1.14.13.247 (stachydrine N-demethylase)

The same reaction in each source database:
- KEGG R12512 (L-proline betaine,NADPH:oxygen oxidoreductase (formaldehyde-forming)): Stachydrine + NADPH + H+ + Oxygen <=> N-Methyl-L-proline + Formaldehyde + NADP+ + H2O
- Rhea 19357: L-proline betaine + NADPH + O2 + H(+) = N-methyl-L-proline + formaldehyde + NADP(+) + H2O
